Reaction: NAD+ + Coenzyme A + 2-Methyl-3-oxopropanoate <-> NADH + H+ + CO2 + Propanoyl-CoA (SABIO-RK)
Pathways: Valine, leucine and isoleucine degradation
KEGG Reaction: R00922
MetaNetX Reaction: MNXR101662

Bacillus subtilis: methylmalonate-semialdehyde dehydrogenase (acylating) (EC 1.2.1.27), iolA (P42412). Source: Mechanistic characterization of the MSDH (methylmalonate semialdehyde dehydrogenase) from Bacillus subtilis (PMID 16332250).
  - 2-Methyl-3-oxopropanoate + Coenzyme A + NAD+ => H+ + CO2 + NADH + Propanoyl-CoA; rate law Michaelis-Menten; pH 8.2, 30 °C; concentration(Coenzyme A) 0.0005 M, kcat 1.1 ± 0.1 s^-1, Km(2-Methyl-3-oxopropanoate) 6e-05 ± 1e-05 M, concentration(NAD+) 0.012 M
  - NAD+ + 2-Methyl-3-oxopropanoate + Coenzyme A => CO2 + H+ + Propanoyl-CoA + NADH
  - Coenzyme A + NAD+ + 2-Methyl-3-oxopropanoate => H+ + Propanoyl-CoA + CO2 + NADH
  - NAD+ + 2-Methyl-3-oxopropanoate + Coenzyme A => H+ + Propanoyl-CoA + CO2 + NADH
  - Coenzyme A + NAD+ + 2-Methyl-3-oxopropanoate => NADH + CO2 + Propanoyl-CoA + H+; rate law Michaelis-Menten; pH 8.2, 30 °C; concentration(2-Methyl-3-oxopropanoate) 0.0005 M, kcat 1.1 ± 0.1 s^-1, Km(Coenzyme A) 0.00012 ± 2e-05 M, concentration(NAD+) 0.012 M
  - 2-Methyl-3-oxopropanoate + Coenzyme A + NAD+ => Propanoyl-CoA + CO2 + NADH + H+; rate law Michaelis-Menten; pH 8.2, 30 °C; Km(NAD+) 0.0023 ± 6e-05 M, concentration(Coenzyme A) 0.0005 M, kcat 1.1 ± 0.1 s^-1, concentration(2-Methyl-3-oxopropanoate) 0.0005 M